IL21R: innate immunity interactions
Curated in InnateDB. Organism: Homo sapiens.

IL21R interacts with IRF1 (physical association; IL21R dna). chromatin immunoprecipitation assay, T cell, T-lymphocyte cell line, PMID 19617351
IL21R interacts with JAK1 (physical association; IL21R dna). anti bait coimmunoprecipitation, peripheral blood mononuclear cell, PMID 11016959; affinity chromatography technology, PMID 11016959
IL21R interacts with JUND (physical association; IL21R dna). chromatin immunoprecipitation assay, T cell, T-lymphocyte cell line, PMID 19617351
IL21R interacts with SP1 (physical association; IL21R dna). affinity chromatography technology, PMID 16260592; electrophoretic mobility shift assay, PMID 16260592; chromatin immunoprecipitation assay, T cell, peripheral blood, PMID 16260592
IL21R interacts with SP3 (physical association; IL21R dna). electrophoretic mobility shift assay, PMID 16260592